Organism: Drosophila melanogaster

Ligands in cell-cell communication lists:
1. [this receptor]: listed by FlyPhoneDB2; other; high rank; annotation

Receptor: klg